A compound

Properties:
  Formula: C37H40O9
  Exact mass: 628.2672
  Mol weight: 628.71

Pathways:
  Inflammatory mediator regulation of TRP channels (map04750)

Classification:
  Phytochemical compounds > Terpenoids > Diterpenoids (C20) > Daphnanes

The compound described above: Resiniferatoxin
KEGG compound C09179
Also called: RTX

Cross-references:
  CAS: 57444-62-9
  PubChem: 11371
  ChEBI: 8809
  KNApSAcK: C00003478
  NIKKAJI: J282.917G
